MNXR143725: reaction in the MetaNetX namespace

Reaction: L-dihydroanticapsin (MNXM146287) + 3-phenylpyruvate (MNXM730221) = 3-[(1R,2S,5R,6S)-5-hydroxy-7-oxabicyclo[4.1.0]heptan-2-yl]pyruvate (MNXM722936) + L-phenylalanine (MNXM741664)
Mass and charge balanced.
Compounds:
- L-dihydroanticapsin (MNXM146287; chebi:84358), C9H15NO4, charge 0, SMILES [NH3+][C@@H](C[C@@H]1CC[C@@H](O)[C@@H]2O[C@H]12)C(=O)[O-]
- 3-phenylpyruvate (MNXM730221; chebi:18005), C9H7O3, charge -1, SMILES O=C([O-])C(=O)CC1=CC=CC=C1
- 3-[(1R,2S,5R,6S)-5-hydroxy-7-oxabicyclo[4.1.0]heptan-2-yl]pyruvate (MNXM722936; chebi:84357), C9H11O5, charge -1, SMILES O=C([O-])C(=O)C[C@@H]1CC[C@@H](O)[C@@H]2O[C@H]12
- L-phenylalanine (MNXM741664; chebi:58095), C9H11NO2, charge 0, SMILES [NH3+][C@@H](CC1=CC=CC=C1)C(=O)[O-]
EC numbers: 2.6.1

The same reaction in each source database:
- KEGG R11068: 3-[(1R,2S,5R,6S)-5-Hydroxy-7-oxabicyclo[4.1.0]heptan-2-yl]-2-oxopropanoate + L-Phenylalanine <=> L-Dihydroanticapsin + Phenylpyruvate
- MetaCyc RXN-16297: 3-[(2S,5R)-5-hydroxy-7-oxabicyclo[4.1.0]heptan-2-yl]-2-oxopropanoate + L-phenylalanine <=> L-dihydroanticapsin + 3-phenyl-2-oxopropanoate
- ModelSEED rxn42115: L-Phenylalanine + 3-[(2S,5R)-5-hydroxy-7-oxabicyclo[4.1.0]heptan-2-yl]-2-oxopropanoate = Phenylpyruvate + (2S)-2-amino-3-[(1R,2S,5R,6S)-5-hydroxy-7-oxabicyclo[4.1.0]heptan-2-yl]propanoate
